One subsystem of Bordbar2011_TissueSpecific-Hepatocyte_MetabolicNetwork (BioModels MODEL1111070001), a genome-scale metabolic model of Homo sapiens: 2 reactions and 4 genes.

1. cystathionine g-lyase, EC 4.4.1.1
   L-Cystathionine + H2O → 2-Oxobutanoate + L-Cysteine + Ammonium  (cytoplasm)
   Genes: NM_153742.3 or NM_001902.4

2. glycine hydroxymethyltransferase
   L-Serine + 5,6,7,8-Tetrahydrofolate ⇌ Glycine + H2O + 5,10-Methylenetetrahydrofolate  (cytoplasm)
   Genes: NM_148918.1 or NM_004169.3

Subsystem: Serine metabolism